Protein import and sorting
Mus musculus, MitoCarta3.0 (Rath et al. 2021, PMID:33174596)

Parent terms: is a Protein import, sorting and homeostasis
Child terms with annotated genes: Preprotein cleavage (8); Import motor (6); TIM23 presequence pathway (6); SAM (3); MIA40 (3); TOM (9); TIM22 carrier pathway (3); OXA (1)

Members (10):
- Timm9 (translocase of inner mitochondrial membrane 9): (inner membrane)
- Timm8b (translocase of inner mitochondrial membrane 8B): (inner membrane)
- Timm13 (translocase of inner mitochondrial membrane 13): (inner membrane)
- Tomm20l (translocase of outer mitochondrial membrane 20-like): (outer membrane)
- Nrdc (nardilysin convertase): (matrix)
- Timm10b (translocase of inner mitochondrial membrane 10B): (inner membrane)
- Dnajc11 (DnaJ heat shock protein family (Hsp40) member C11): (outer membrane)
- Timm10 (translocase of inner mitochondrial membrane 10): (inner membrane)
- Timm8a2 (translocase of inner mitochondrial membrane 8A2): (intermembrane space)
- Timm8a1 (translocase of inner mitochondrial membrane 8A1): (inner membrane)

Further genes annotated to more specific terms (39):
Agk, Aifm1, Chchd4, Dnajc15, Dnajc19, Gfer, Grpel1, Grpel2, Immp1l, Immp2l, Mipep, Mtx1, Mtx2, Oxa1l, Pam16, Pmpca, Pmpcb, Romo1, Samm50, Timm17a, Timm17b, Timm21, Timm22, Timm23, Timm29,
Timm44, Timm50, Tomm20, Tomm22, Tomm34, Tomm40, Tomm40l, Tomm5, Tomm6, Tomm7, Tomm70a, Uqcrc1, Uqcrc2, Xpnpep3
